Mir99ahg, Mir29b-1, Mir29b-2 mouse PMID:35430304
GO-CAM causal activity model. Organism: Mus musculus.
Gene products: Cebpa, Fabp4, Mir29b-1, Mir29b-2, Mir99ahg, Pparg

Activities in causal order:
1. activity of Mir99ahg [mutant phenotype: PMID 35430304]
   is causally upstream of or within fat cell differentiation [mutant phenotype: PMID 35430304]
2. activity of Mir99ahg [mutant phenotype: PMID 35430304]
   is causally upstream of or within step 3 (gene expression) [mutant phenotype: PMID 35430304]
3. gene expression
   input: Pparg [PMID 35430304]; Fabp4 [PMID 35430304]; Cebpa [PMID 35430304]; Mir29b-1 [PMID 35430304]; Mir29b-2 [PMID 35430304]
4. activity of Mir29b-2 [mutant phenotype: PMID 35430304]
   is causally upstream of or within fat cell differentiation [mutant phenotype: PMID 35430304]
5. activity of Mir29b-1 [mutant phenotype: PMID 35430304]
   is causally upstream of or within fat cell differentiation [mutant phenotype: PMID 35430304]
6. activity of Mir29b-2 [mutant phenotype: PMID 35430304]
   is causally upstream of or within step 7 (gene expression) [mutant phenotype: PMID 35430304]
7. gene expression
   input: Pparg [PMID 35430304]
8. activity of Mir29b-1 [mutant phenotype: PMID 35430304]
   is causally upstream of or within step 9 (gene expression) [mutant phenotype: PMID 35430304]
9. gene expression
   input: Pparg [PMID 35430304]